Reaction: NADH + H+ + Acryloyl-CoA <-> NAD+ + Propanoyl-CoA (SABIO-RK)

Clostridium propionicum: acrylyl-CoA reductase (NADH) (EC 1.3.1.95).
  NADH + Acryloyl-CoA + H+ => Propanoyl-CoA + NAD+; rate law Michaelis-Menten; pH 7, 25 °C; Km(Acryloyl-CoA) 2e-06 ± 1e-06 M, concentration(NADH) 0.0001 M, kcat/Km(Acryloyl-CoA) 2.3e+06 M^-1 s^-1, concentration(FAD) 1e-05 M, Vmax 3e-05 ± 3.333e-06 katal g^-1, kcat 4.5 s^-1, concentration(Acryloyl-CoA) 0 to 3e-05 M
  Acryloyl-CoA + H+ + NADH => Propanoyl-CoA + NAD+; rate law Michaelis-Menten; pH 7.5, 25 °C; kcat 3.5 s^-1, kcat/Km(NADH) 4.4e+05 M^-1 s^-1, concentration(Acryloyl-CoA) 1.5e-05 M, concentration(NADH) 0 to 0.0001 M, Vmax 2.333e-05 ± 1.667e-06 katal g^-1, Km(NADH) 8e-06 ± 1e-06 M